progestin and adipoq
Organism: Homo sapiens
Source: HGNC, functional category of intercellular communication
Parent category: receptor

Members (8):
- ADIPOR1, ADIPOR2, PAQR4, PAQR5, PAQR6, PAQR7, PAQR8, PAQR9